Level of organisation: Molecular
Cell type: respiratory epithelial cell
Organ: respiratory tract
Component: process toll-like receptor 7 signaling pathway (GO:0034154), object influenzavirus NS gene translation product (PR:000044794), action decreased
Component: process toll-like receptor 3 signaling pathway (GO:0034138), object influenzavirus NS gene translation product (PR:000044794), action decreased
Component: process suppression by virus of host cytokine production (GO:0046775), action occurrence
Component: process virus induced gene silencing (GO:0009616), action occurrence
Component: process modulation by virus of host immune response (GO:0075528), action occurrence
Upstream events: Influenza A virus (IAV) cell entry
Downstream events: Influenza A Virus production increased
Taxa (evidence): human and other cells in culture (high), human (high)
Life stages: Adult, reproductively mature (high)
Sex: Unspecific (moderate)

Name: Immune mechanisms antagonized by viral proteins
Key event 2180, AOP-Wiki

Part of:
- Binding of Influenza A Virus (IAV) to Sialic Acid Glycan Receptor leads to viral infection proliferation (AOP 506, as key event)

How it works:
IAV infection is detected by multiple host sensors. Within the infected cell, viral RNA in the cytosol (potentially as part of a stress granule) is recognized by RIG-I which signals through MAVS to induce pro-inflammatory cytokines and type 1 IFN (1). Additionally, while toll-like receptor (TLR) expression is usually localized to immune cells, nasal epithelial cells also express a majority of TLR subtypes (2). This allows for recognition of IAV through TLR3 or TLR7(1). Sensing of dsRNA through TLR3 and TRIF intermediate leads to a signaling cascade via NFkB and IRF3 to induce expression of Type I IFNs and ISGs as well as IL-1B and other pro-inflammatory cytokines (1). This is despite the fact that IAV does not produce dsRNA, however due to interactions with UAP56, TLR3 is able to recognize different RNA structures (5). Sensing ssRNA through TLR7 and Myd88 intermediate leads to a signaling cascade involving NFkB and IRF7 to also induce expression of Type I IFNs and ISGs as well as pro-inflammatory cytokines (1).
The IAV NS1 protein binds to CPSF30 blocking the cleavage of pre-mRNAs and recruitment of the poly(A) polymerase and is considered the key antagonizing factor (3,4). This causes accumulation of unprocessed cellular pre-mRNA accumulation in the nucleus leading to the inhibition of general gene expression as well as induction of IFN, ISGs, and other pro-inflammatory gene (3). Additionally, NS1 can bind cellular dsDNA as well as components of mRNA export machinery, again preventing the expression of antiviral genes (3).Additionally, the IAV PA-X protein also blocks cellular antiviral responses by selectively degrading host RNA Pol II transcribed RNAs in the nucleus, sparing Pol I and Pol III products (3). This again inhibits expression of antiviral and proinflammatory genes.

How it is measured or detected:
Reference | Technique | Finding
OhKuni, T., et. al. Poly(I:C) reduces expression of JAM-A and induces secretion of IL-8 and TNF-a via distinct NF-kB pathways in human nasal epithelial cells. Toxicology and Applied Pharmacology.(2010) https://doi.org/10.1016/j.taap.2010.09.023 | RNA (RT-PCR) and protein (Western and immunohistochemistry) expression | Signaling occurs through TLRs in nasal epithelial cells
Mibayashi, M., et. al, Inhbition of Retinoic Acid- Inducible Gene I- Mediated Induction of Beta Interferon by the NS1 Protein of Influenza A virus. Journal of Virology. (2007). https://doi.org/10.1128/JVI.01265-06 | Expression of reporter gene construct and co-precipitation, fluorescent microscopy, western blot | NS1 binds RIG-I to inhibit downstream activation of IRF3 to prevent IFN-binduction
Nemeroff, M., et. al., Influenza Virus NS1 Protein Interacts with the Cellular 30 kDa Subunit of CPSF and Inhibits 3’ End Formation of Cellular Pre-mRNAs. Molecular Cell. (1998). https://doi.org/10.1016/S1097-2765(00)80099-4 | Co-precipitation and gel shift assay | labeled IAV NS1 protein co-precipitated with CPSF 30kDa protein and incubation with NS1 prevented CPSF binding to pre-mRNA for processing
Khaperskyy DA, Schmaling S, Larkins-Ford J, McCormick C, Gaglia MM (2016) Selective Degradation of Host RNA Polymerase II Transcripts by Influenza A Virus PA-X Host Shutoff Protein. PLOS Pathogens 12(2): e1005427. https://doi.org/10.1371/journal.ppat.1005427 | Transfection of reporter genes with different Pol-driven promoters and evaluation of expression by RT-qPCR | Selective degradation of Pol-II transcripts by PA-X

Taxonomic applicability:
Current research (mostly in mouse models and from clinical data anaylsis) suggests that sex differences in response to infection emerge during the adaptive immune response. The innate immune response steps outlined in this KE are expected to be universal, but the magnitude and some mechanisms may differ between sexes and more work is needed to understand (6-8)

References:
- Iwasaki, A., Pillai, P. Innate immunity to influenza virus infection. Nat Rev Immunol 14, 315–328 (2014). https://doi.org/10.1038/nri3665
- McClure, R. and Massari, P. TLR-dependent human mucosal epithelial responses to microbial pathogens. Front. Immunol. (2014). doi: 10.3389/fimmu.2014.00386
- Nogales, A., et. al., Modulation of Innate Immune Responses by the Influenza A NS1 and PA-X Proteins. MDPI viruses. (2018). doi: 10.3390/v10120708
- Zhang, Y., Xu, Z., and Cao, Y., Host-Virus Interaction: How Host Cells defend against Influenza A Virus Infection. MDPI viruses. (2020). doi: 10.3390/v12040376
- Schulz, O., Diebold, S., Chen, M. et al. Toll-like receptor 3 promotes cross-priming to virus-infected cells. Nature 433, 887–892 (2005). https://doi.org/10.1038/nature03326
- Peretz J, Pekosz A, Lane AP, Klein SL. Estrogenic compounds reduce influenza A virus replication in primary human nasal epithelial cells derived from female, but not male, donors. Am J Physiol Lung Cell Mol Physiol. 2016 Mar 1;310(5):L415-25. doi: 10.1152/ajplung.00398.2015. Epub 2015 Dec 18. PMID: 26684252; PMCID: PMC4773846.
- Klein SL, Flanagan KL. Sex differences in immune responses. Nat Rev Immunol. 2016 Oct;16(10):626-38. doi: 10.1038/nri.2016.90. Epub 2016 Aug 22. PMID: 27546235.
- Jacobsen H, Klein SL. Sex Differences in Immunity to Viral Infections. Front Immunol. 2021 Aug 31;12:720952. doi: 10.3389/fimmu.2021.720952. PMID: 34531867; PMCID: PMC8438138.